Increased, Fatty acid influx leads to Increase, Liver steatosis
Key event relationship 3744, AOP-Wiki
Upstream event: Increased, Fatty acid influx
Downstream event: Increase, Liver steatosis

Part of:
- Increased 11β-Hydroxysteroid dehydrogenase type 1 activity leading to MASLD progression via insulin resistance-associated mitochondrial dysfunction (AOP 624)
- Increased 11β-Hydroxysteroid dehydrogenase type 1 activity leading to MASLD progression via insulin resistance-associated oxidative stress (AOP 625)
- Increased 11β-Hydroxysteroid dehydrogenase type 1 activity leading to MASLD progression via insulin resistance-associated endoplasmic reticulum stress (AOP 626)